Organism: Pseudomonas aeruginosa PAO1
Source: PAMDB

## Proteins
Dihydroneopterin aldolase (folB, PA0582); 2-amino-4-hydroxy-6-hydroxymethyldihydropteridine pyrophosphokinase (folK, PA4728)

## Metabolites
Hydrogen ion; AMP; GTP; ATP; Water; phosphate; diphosphate; formate; Glycolaldehyde; 7,8-dihydroneopterin; 6-Hydroxymethyl dihydropterin; Dihydroneopterin monophosphate; 6-Hydroxymethyl-dihydropterin pyrophosphate; 7,8-dihydroneopterin 3'-triphosphate

Pathway: 6-hydroxymethyl-dihydropterin diphosphate biosynthesis I (PWY-6147)